HSV-I and the cellular DNA damage response
HSV-I and the cellular DNA damage response. Samantha Smith, et al. Future Virol. 2015 Apr;10(4):383-397. PMC4508672, F2

During infection, HSV-1 inhibits phosphorylation of RPA32 S4/S8 by degrading or inhibiting DNA-PKcs in an ICP0-dependent fashion [,,]. Although ATM, NBS1 and CHK2 are phosphorylated during infection, the HR pathway is inhibited due to ICP0-dependent degradation of RNF8 and RNF168 [,,,]. ATR/ATRIP phosphorylation of CHK1 S345 and RPA32 S33 is inhibited; however, FANCD2 is activated by ubiquitination during HSV-1 infection [,,]. Asterisk (*) indicates proteins that are degraded by ICP0.DNA-PKcs: DNA-dependent protein kinase catalytic subunit; HR: Homologous recombination.

Possible Homo sapiens genes, matched automatically to the figure's text: ATM, ATR, ATRIP, RNF8, FANCD2, RNF168, XRCC4
Possible Mus musculus genes, matched automatically to the figure's text: Atm, Atr, Atrip, Rnf8, Fancd2, Rnf168, Xrcc4
